Caption: Cd induces activation of mTORC1 through generation of ROS. mTORC1 subsequently activates IRE1 without affecting PERK and ATF6, although mTORC1-independent mechanisms may also be involved in Cd/ROS-induced IRE1 activation. Activation of the IRE1 at the kinase domain leads to phosphorylation of JNK, leading to apoptotic cell death. On the other hand, activation of the IRE1 at the RNase domain causes generation of active XBP1. This IRE1–XBP1 pathway modestly counteracts the pro-apoptotic action of IRE1–JNK signaling.
Paper: Dual Regulation of Cadmium-Induced Apoptosis by mTORC1 through Selective Induction of IRE1 Branches in Unfolded Protein Response. Hironori Kato, et al. PLoS One. 2013;8(5):e64344. PMC3655991, F7
Pathway figure: Dual Regulation of Cadmium-Induced Apoptosis by mTORC1 through Selective Induction of IRE1 Branches in Unfolded Protein Response
